Fyb: innate immunity interactions
Curated in InnateDB. Organism: Mus musculus.

Fyb interacts with Sirpa (physical association). coimmunoprecipitation, macrophage, bone marrow, PMID 10469599
Fyb interacts with Was (physical association). anti bait coimmunoprecipitation, macrophage, ascites, PMID 11739662